ARPC1A (actin related protein 2/3 complex, subunit 1A, 41kDa)
Signalling relations curated in SPIKE. Organism: Homo sapiens.

- Member of: ARP2/3 (complex)
- Interacts with: ANGPTL4 (IP) [PMID 17353931]; ACTR3B (Y2H) [PMID 17145710, 17353931]; HACD3 (Y2H) [PMID 17145710]